Organism: Mus musculus
Source: PhosphoSitePlus regulatory sites

Modified sites with a known effect (1):
- S8 phosphorylation: MERRRITsARRSYAS | domain Filament_head | function: molecular association, regulation | process: autophagy, inhibited | protein binding: 14-3-3 gamma (induced) | PMID 17032734; 33048163

Protein: Gfap (glial fibrillary acidic protein)
Protein type: Cytoskeletal
UniProt: P03995
